RHEA:77407: 2,2-dimethylpropanal + hydrogen cyanide = (2S)-2-hydroxy-3,3-dimethylbutanenitrile

Left side:
- 2,2-dimethylpropanal: CHEBI:141557; formula C5H10O, charge 0; SMILES CC(C)(C)C=O
- hydrogen cyanide: CHEBI:18407; formula CHN, charge 0; SMILES C#N
Right side:
- (2S)-2-hydroxy-3,3-dimethylbutanenitrile: CHEBI:197355; formula C6H11NO, charge 0; SMILES CC(C)(C)[C@H](O)C#N
Reaction SMILES (left to right): [H]C(=O)C(C)(C)C.C#N>>CC(C)(C)[C@H](O)C#N
Status: approved, chemically balanced.
Gene Ontology function: GO:0052891 aliphatic (S)-hydroxynitrile lyase activity
Comment: Published in: Förster S., Roos J., Effenberger F., Wajant H. and Sprauer A. The first recombinant hydroxynitrile lyase and its application in the synthesis of (S)-cyanohydrins. Angew. Chem. Int. Ed. Engl. 35:437-439 (1996) DOI=10.1002/anie.199604371 Klempier N., Griengl H. Aliphatic (S)-cyanohydrins by enzyme catalyzed synthesis. Tetrahedron Lett. 34:4769-4772 (1993) DOI=10.1016/S0040-4039(00)74084-6
Specific form of: a monosubstituted aliphatic (S)-hydroxynitrile = an aldehyde + hydrogen cyanide (RHEA:56588)

Enzymes curated in Swiss-Prot (2 proteins, 2 organisms):
- Hevea brasiliensis (Para rubber tree) (Siphonia brasiliensis): HNL, (S)-hydroxynitrile lyase (P52704; experimental)
- Manihot esculenta (Cassava) (Jatropha manihot): HNL, (S)-hydroxynitrile lyase (P52705; experimental)
